microRNA: hsa-miR-2681-5p
Species: Homo sapiens
Database: miRTarBase
Content: experimentally tested microRNA to target interactions; genes are those of the organism named

Weak evidence from HITS-CLIP, PMID 19536157 (8):
CD101, CD226, MIA3, NUDT21, PPM1K, SIGLEC9, SLC44A1, VLDLR

Weak evidence from HITS-CLIP, PMID 21572407 (1):
OTUD4

Weak evidence from HITS-CLIP, PMID 23313552 (1):
NT5DC3

Weak evidence from HITS-CLIP, PMID 23824327 (58):
- ACER3 (alkaline ceramidase 3)
- ADARB2 (adenosine deaminase RNA specific B2 (inactive))
- AIPL1 (AIP like 1 HSP90 co-chaperone)
- AP1S2 (adaptor related protein complex 1 subunit sigma 2)
- ARHGAP9 (Rho GTPase activating protein 9)
- ARPC1B (actin related protein 2/3 complex subunit 1B)
- B3GALT5 (beta-1,3-galactosyltransferase 5)
- BCL10 (BCL10 immune signaling adaptor)
- BTG1 (BTG anti-proliferation factor 1)
- C8orf44-SGK3 (C8orf44-SGK3 readthrough)
- C8orf82 (chromosome 8 open reading frame 82)
- CREBL2 (cAMP responsive element binding protein like 2)
- DHX33 (DEAH-box helicase 33)
- DUSP18 (dual specificity phosphatase 18)
- FXR1 (FMR1 autosomal homolog 1)
- GPRASP1 (G protein-coupled receptor associated sorting protein 1)
- HFM1 (helicase for meiosis 1)
- HHIPL1 (HHIP like 1)
- HOOK3 (hook microtubule tethering protein 3)
- IBA57 (iron-sulfur cluster assembly factor IBA57)
- KAT6A (lysine acetyltransferase 6A)
- KCNN3 (potassium calcium-activated channel subfamily N member 3)
- KLF2 (KLF transcription factor 2)
- KLF7 (KLF transcription factor 7)
- LRTM1 (leucine rich repeat transmembrane protein 1)
- MAK16 (MAK16 homolog)
- MEX3A (mex-3 RNA binding family member A)
- MIX23 (mitochondrial matrix import factor 23)
- MKX (mohawk homeobox)
- MPRIP (myosin phosphatase Rho interacting protein)
- NKTR (natural killer cell triggering receptor)
- NKX3-2 (NK3 homeobox 2)
- ONECUT1 (one cut homeobox 1)
- PHF8 (PHD finger protein 8)
- POU5F1B (POU class 5 homeobox 1B)
- PRRC2B (proline rich coiled-coil 2B)
- RAB9B (RAB9B, member RAS oncogene family)
- RXRA (retinoid X receptor alpha)
- SGK3 (serum/glucocorticoid regulated kinase family member 3)
- SLC71A1 (solute carrier family 71 member 1)
- SNTG1 (syntrophin gamma 1)
- SOX4 (SRY-box transcription factor 4)
- SRPX2 (sushi repeat containing protein X-linked 2)
- STEAP4 (STEAP4 metalloreductase)
- TAX1BP1 (Tax1 binding protein 1)
- TIMM8A (translocase of inner mitochondrial membrane 8A)
- TLN1 (talin 1)
- TLR6 (toll like receptor 6)
- TNFSF8 (TNF superfamily member 8)
- TRIM66 (tripartite motif containing 66)
- TSC22D2 (TSC22 domain family member 2)
- UBE4B (ubiquitination factor E4B)
- UCHL5 (ubiquitin C-terminal hydrolase L5)
- UFD1 (ubiquitin recognition factor in ER associated degradation 1)
- ULK2 (unc-51 like autophagy activating kinase 2)
- WDR13 (WD repeat domain 13)
- ZHX1 (zinc fingers and homeoboxes 1)
- ZNF460 (zinc finger protein 460)

Weak evidence from HITS-CLIP, PMID 27418678 (28):
- RAI1 (retinoic acid induced 1)
- RPS27A (ribosomal protein S27a)
- SERTAD2 (SERTA domain containing 2)
- HMGN3 (high mobility group nucleosomal binding domain 3)
- DPP9 (dipeptidyl peptidase 9)
- EPM2AIP1 (EPM2A interacting protein 1)
- GPR75-ASB3 (GPR75-ASB3 readthrough)
- FNBP1L (formin binding protein 1 like)
- SLC25A37 (solute carrier family 25 member 37)
- FDFT1 (farnesyl-diphosphate farnesyltransferase 1)
- ELAVL3 (ELAV like RNA binding protein 3)
- ARID1A (AT-rich interaction domain 1A)
- CELF4 (CUGBP Elav-like family member 4)
- NPAS3 (neuronal PAS domain protein 3)
- CNKSR2 (connector enhancer of kinase suppressor of Ras 2)
- PAG1 (phosphoprotein membrane anchor with glycosphingolipid microdomains 1)
- IGDCC3 (immunoglobulin superfamily DCC subclass member 3)
- RBPJ (recombination signal binding protein for immunoglobulin kappa J region)
- KBTBD7 (kelch repeat and BTB domain containing 7)
- NEUROD1 (neuronal differentiation 1)
- ASB3 (ankyrin repeat and SOCS box containing 3)
- SLITRK4 (SLIT and NTRK like family member 4)
- MYO10 (myosin X)
- ENOX1 (ecto-NOX disulfide-thiol exchanger 1)
- TRAM2 (translocation associated membrane protein 2)
- EBF1 (EBF transcription factor 1)
- SCYL3 (SCY1 like pseudokinase 3)
- DDX21 (DExD-box helicase 21)

Weak evidence from PAR-CLIP, PMID 20371350 (10):
JKAMP, PROX1, ZRANB1, PTMA, INO80D, FXN, GTPBP3, ABI2, JUN, GOLGA4

Weak evidence from PAR-CLIP, PMID 21572407 (12):
UBE2A, RAB10, ARF1, LIN28B, TBX18, ARSK, TMEM192, RRAS2, CREBBP, ZNF791, HOXB3, ZNF266

Weak evidence from PAR-CLIP, PMID 22012620 (8):
GJD3, IPO7, JMJD1C, KCTD10, PAFAH1B2, SHISA2, SKP1, VEZF1

Weak evidence from PAR-CLIP, PMID 22100165 (5):
- CMTM6 (CKLF like MARVEL transmembrane domain containing 6)
- PURA (purine rich element binding protein A)
- ZMYM2 (zinc finger MYM-type containing 2)
- SLC30A7 (solute carrier family 30 member 7)
- MTHFD1 (methylenetetrahydrofolate dehydrogenase, cyclohydrolase and formyltetrahydrofolate synthetase 1)

Weak evidence from PAR-CLIP, PMID 22291592 (1):
- DCAF8 (DDB1 and CUL4 associated factor 8)

Weak evidence from PAR-CLIP, PMID 23446348 (5):
ZNF318, G3BP2, YWHAZ, NRAS, YTHDC1

Weak evidence from PAR-CLIP, PMID 23592263 (2):
- AP1G1 (adaptor related protein complex 1 subunit gamma 1)
- SMIM12 (small integral membrane protein 12)

Weak evidence from PAR-CLIP, PMID 24398324 (3):
CLEC2D, MOB4, HSPE1-MOB4

Weak evidence from PAR-CLIP, PMID 26701625 (3):
CDK2, KPNB1, SCGB2A2

Weak evidence from PAR-CLIP, PMID 27292025 (2):
- SNRNP35 (small nuclear ribonucleoprotein U11/U12 subunit 35)
- LRRC27 (leucine rich repeat containing 27)
